MNXR187591: reaction in the MetaNetX namespace

Reaction: (8Z,11Z,14Z)-eicosatrienoyl-CoA (MNXM1104037) + RH (MNXM730255) = an (8Z,11Z,14Z)-icosatrienoyl-containing glycerolipid (MNXM146020) + CoA (MNXM727276)
Not balanced or not checked.

The same reaction in each source database:
- ModelSEED rxn47705: 8,11,14-Icosatrienoyl-CoA + RH = CoA + CPD-17283
